Levodopa (JP19/USP/INN)
KEGG drug D00059
Also called: Dopar (TN)

Properties
Formula: C9H11NO4
Exact mass: 197.0688
Mol weight: 197.19

Efficacy
Antiparkinsonian

Diseases
Parkinson disease
Parkinsonism

Pathways of the targets
Calcium signaling pathway (hsa04020)
Neuroactive ligand-receptor interaction (hsa04080)
Dopaminergic synapse (hsa04728)
Parkinson disease (hsa05012)

Class
Neuropsychiatric agent
DG01472  Dopamine agonist
DG01967  Antiparkinson agent

Classification
Anatomical Therapeutic Chemical (ATC) classification > N NERVOUS SYSTEM > N04 ANTI-PARKINSON DRUGS > N04B DOPAMINERGIC AGENTS > N04BA Dopa and dopa derivatives > N04BA01 Levodopa
USP drug classification > Antiparkinson Agents > Dopamine Precursors and/or L-Amino Acid Decarboxylase Inhibitors > Levodopa
Therapeutic category of drugs in Japan > 1  Agents affecting nervous system and sensory organs > 11  Agents affecting central nervous system > 116  Antiparkinsonian agents > 1164  Levodopas
Drug groups > Neuropsychiatric agent > DG01472  Dopamine agonist
Drug groups > Neuropsychiatric agent > DG01967  Antiparkinson agent
Drug classes > Neuropsychiatric agent > DG01967  Antiparkinson agent
Target-based classification of drugs > G Protein-coupled receptors > Rhodopsin family > Dopamine > DRD
Drugs listed in the Japanese Pharmacopoeia > Chemicals
New drug approvals in Europe [br08329.html] > European public assessment reports (EPAR) authorised medicine
Prodrugs [br08324.html]

Comment
Dopamine precursor
Active form of prodrug: Dopamine
Same as: C00355
Therapeutic category: 1164
ATC code: N04BA01
Product: D00059<JP/US>
Product (mixture): D00253<JP/US> D02135<JP> D10293<JP/US>

Cross-references
CAS: 59-92-7
PubChem: 7847127
ChEBI: 15765
PDB-CCD: DAH[PDBj]
LigandBox: D00059
NIKKAJI: J9.225H
